Schematic representation of Plexin-D1/Semaphorin 3E (Sema3E) axis in endothelial cells
Plexin-D1/Semaphorin 3E pathway may contribute to dysregulation of vascular tone control and defective angiogenesis in systemic sclerosis. Celestina Mazzotta, et al. Arthritis Res Ther. 2015;17(1):221. PMC4546224, F1

Schematic representation of Plexin-D1/Semaphorin 3E (Sema3E) axis in endothelial cells. Binding of Sema3E to the cell surface receptor Plexin-D1 activates an antiangiogenic signaling pathway leading to the disassembly of integrin-mediated focal adhesions, inhibition of endothelial cell adhesion to the extracellular matrix, and filopodia retraction in endothelial cells of growing blood vessels
